A compound

## Properties
Formula: C14H14O2
Exact mass: 214.0994
Mol weight: 214.26

Name of this compound: Cunaniol
KEGG compound C13687

## Cross-references
CAS: 20110-36-5
PubChem: 586276
KNApSAcK: C00001286
NIKKAJI: J2.786.082F
